EC 3.5.1.13: aryl-acylamidase (BRENDA) (part 1 of 4)
BRENDA pathways: NAD metabolism; aspartate and asparagine metabolism; degradation of aromatic, nitrogen containing compounds
KEGG pathways: Alanine, aspartate and glutamate metabolism; Aminobenzoate degradation; Biosynthesis of secondary metabolites; Cyanoamino acid metabolism; Microbial metabolism in diverse environments; Nicotinate and nicotinamide metabolism
MetaCyc pathways: L-asparagine degradation I; L-asparagine degradation III (mammalian); NAD salvage (plants); NAD salvage pathway I (PNC VI cycle); NAD salvage pathway V (PNC V cycle); aldoxime degradation; superpathway of L-aspartate and L-asparagine biosynthesis

Protein:
- Homo sapiens, Electrophorus electricus, Ovis aries, Acinetobacter sp., Acinetobacter sp. DV1, Corynebacterium sp., Corynebacterium sp. DAK12, Oryza sativa, Platyrrhini, Aspergillus oryzae, Delftia acidovorans, Sus scrofa, Rattus norvegicus, Taraxacum officinale, Glycine max, Felis catus, Mus musculus, Oryza alta, Oryza australiensis, Oryza barthii, Oryza coarctata, Oryza collina, Oryza eichingeri, Oryza glaberrima, Oryza grandiglumis, Oryza latifolia, Oryza longiglumis, Oryza longistaminata, Oryza malabarensis, Oryza meyeriana var. granulata, Oryza minuta, Oryza officinalis, Oryza punctata, Oryza ridleyi, Oryza rufipogon, Equus caballus, Gallus gallus, Tulipa gesneriana, Pseudomonas fluorescens, Nocardia farcinica, Bos taurus, Naja oxiana, Nocardia farcinica IFM 10152 [Boopathy 1985, Majumdar 1984, Villarreal 1994, Gaynor 1983, Majumdar 1982, George 1981, George 1980, Oommen 1979, Nakadai 1978, Heymann 1978, Fujimoto 1976, Paul 1976, Hoagland 1975, Hoagland 1974, Fujimoto 1974, Khanna 1991, Jun 1990, Weitnauer 1998, Fukuda 1997, Costagli 1998, Jayanthi 1992, Stein 2002, Manoharan 2006, Darvesh 2006, Peterson 2007]
- further papers [Montenegro 2008a, Montenegro 2008b, Boopathy 2007, Masson 2007, Heumann 2009, Li 2008, Masson 2008, Montenegro 2009, Rajesh 2009b, Acero 2012]
- ATCC 12123; Lysinibacillus sphaericus [Engelhardt 1973]
- ATCC 39004; Pseudomonas fluorescens [Hammond 1983]
- Krait; Bungarus [Rajesh 2009b]
- NCIB 12273; Rhodococcus erythropolis [Vaughan 1990]
- Russells viper; Daboia russelii [Rajesh 2009b]
- Saw scaled viper; Echis carinatus [Rajesh 2009b]
- and strain RB4; Pseudomonas sp., Pseudomonas sp. RA2 [Hoagland 1995]
- enzyme form AAA-1 and AAA-2; Rattus norvegicus [Hsu 1982a, Hsu 1982b, Hsu 1977]
- ie. electric eel; Electrophorus electricus [Checler 1994]
- strain MAB2 and strain BCL; Arthrobacter sp. [Villarreal 1994]
- white Leghorn chicken; Gallus gallus [Rajesh 2009a]
- white Leghorn chicken, acetylcholinesterase, EC 3.1.1.7, and butyrylcholinesterase, EC 3.1.1.8, are known to exhibit aryl acylamidase activities; Gallus gallus [Boopathy 2004]
- zebrafish; Danio rerio [Allebrandt 2005]
- A0A088BHP3 (gene azl13); Streptomyces sp., Streptomyces sp. 211726 [Ma 2014]
- ACHE (P22303) (cf. EC 3.1.1.7); Homo sapiens [Chinnadurai 2015, Chinnadurai 2018]
- C3UWD1 (a soil bacterium, might be a Pseudomonas species); bacterium CSBL00001 [Ko 2010]
- F6N111 (F6N111: gene pamH); Paracoccus sp. M1-1 [Shen 2012]

Reaction and mechanism:
- an anilide + H2O = a carboxylate + aniline (acetylcholinesterase, EC 3.1.1.7, and butyrylcholinesterase, EC 3.1.1.8, also show aryl acylamidase activity using the same active site for both reactions, overview); Homo sapiens [Darvesh 2006]
- an anilide + H2O = a carboxylate + aniline (mechanism of substrate specificity and reactivity change of the enzyme, acetylcholinesterase, EC 3.1.1.7, and butyrylcholinesterase, EC 3.1.1.8, are known to exhibit aryl acylamidase activities, overview); Gallus gallus [Boopathy 2004]

Natural substrates and products:
- 4-guanidinobutyramide probably is the natural substrate; Streptomyces sp., Streptomyces sp. 211726 [Ma 2014]
- constitutive enzyme; Pseudomonas sp., Pseudomonas sp. RA2 [Hoagland 1995]
- induced by anilide, not subject to carbon or nitrogen repression by the growth medium; Rhodococcus erythropolis [Vaughan 1990]
- inducible by various phenylamides of the acylanilide, phenylcarbamate, and methoxysubstituted phenylurea type; Lysinibacillus sphaericus [Engelhardt 1973]
- inducible enzyme; Delftia acidovorans [Heymann 1978]
- induction by 2',6'-dimethylacetanilide; Corynebacterium sp., Acinetobacter sp., Corynebacterium sp. DAK12, Acinetobacter sp. DV1 [Villarreal 1994]
- induction by acetanilide, 2'-methylacetanilide, 3'-methylacetanilide, 4'-methylacetanilide; Corynebacterium sp., Arthrobacter sp., Acinetobacter sp., Corynebacterium sp. DAK12, Acinetobacter sp. DV1 [Villarreal 1994]
- key enzyme in plant herbicide detoxification; Tulipa gesneriana [Fukuda 1997]
- strain MAB2: constitutive enzyme; Arthrobacter sp. [Villarreal 1994]
- the aryl acylamidase activity, especially of butyrylcholinesterase, is involved in the development of the nervous system and in pathological processes such as the formation of neuritic plaques in Alzheimer's disease; Homo sapiens [Darvesh 2006]
- the aryl amide activity of the acetylcholinesterase has a distinct role in embryogenesis; Danio rerio [Allebrandt 2005]
- the reaction in human erythrocytes and plasma is performed by the butyrylcholinesterase, EC 3.1.1.8, which is inactive with butyrylthiocholine, also fatty acid free human albumin has aryl acylacylamidase activity, which accounts for 10% of total human enzyme activity; Homo sapiens [Manoharan 2006]
- 3,4-dichloropropionanilide + H2O -> ? (plants with significant amounts of aryl acylamidase are able to hydrolyze acylanilide herbicides quickly and thereby avoid the toxic effects of these compounds); Oryza sativa [Gaynor 1983]
- 4-acetamidophenol + H2O <=> acetate + 4-aminophenol (i.e. Tylenol); bacterium CSBL00001 [Ko 2010]
- 4-chloroacetanilide + H2O <=> acetate + 4-chloroaniline; bacterium CSBL00001 [Ko 2010]
- 4-nitroacetanilide + H2O <=> acetate + 4-nitroaniline; bacterium CSBL00001 [Ko 2010]
- acetanilide + H2O <=> acetate + aniline; bacterium CSBL00001 [Ko 2010]
- phenacetin + H2O <=> acetate + 4-ethoxyaniline; bacterium CSBL00001 [Ko 2010]

Substrates and products:
- acetylcholinesterase, EC 3.1.1.7, and butyrylcholinesterase, EC 3.1.1.8, also show aryl acylamidase activity using the same active site for both reactions, structure-activity relationship analysis, overview, substrate specificity of the aryl amidase activity, overview, no activity with N-(2,4-dinitrophenyl)acetamide, N-(4-nitrophenyl)aniline, N-(3-nitrophenyl)aniline, N-phenylacetamide, N-phenylbenzamide, N-(2-nitrophenyl)-3,3-dimethylbutanamide, N-methyl-N-(2-nitrophenyl)acetamide, N-methyl-N-(2-nitrophenyl)butanamide, N-phenyltrifluoroacetamide, and N-(2,6-dinitrophenyl)acetamide; Homo sapiens [Darvesh 2006]
- acetylcholinesterase, EC 3.1.1.7, and butyrylcholinesterase, EC 3.1.1.8, exhibit also aryl acylamidase activity; Gallus gallus [Boopathy 2004]
- acetylcholinesterase, EC 3.1.1.7, exhibits aryl acylamidase activity; Danio rerio [Allebrandt 2005]
- amino acid sequence around the reactive serine residue is Gly-Ser-Ile; Delftia acidovorans [Heymann 1978]
- enzyme also has acetylcholinesterase activity; Electrophorus electricus [Checler 1994]
- enzyme also has butyrylcholinesterase activity; Gallus gallus, Equus caballus [Weitnauer 1998, Costagli 1998]
- serotonin-sensitive aryl acylamidase is associated with acetylcholinesterase, serotonin-insensitive aryl acylamidase is not associated with acetylcholinesterase; Platyrrhini [Oommen 1979]
- serotonin-sensitive aryl acylamidase is identical with acetylcholinesterase; Homo sapiens, Ovis aries, Electrophorus electricus, Sus scrofa, Equus caballus [George 1980, Fujimoto 1976, Costagli 1998]
- structure-activity relationship analysis, overview, substrate specificity, overview, no activity with N-(2-nitrophenyl)benzamide, N-(2-nitrophenyl)phenylacetamide, N-(2-nitrophenyl)octanacetamide, N-(2-nitrophenyl)heptanacetamide, N-phenylbenzamide, N-(2-nitrophenyl)-3,3-dimethylbutanamide, N-methyl-N-(2-nitrophenyl)acetamide, N-methyl-N-(2-nitrophenyl)butanamide, N-phenyltrifluoroacetamide, and N-(2,6-dinitrophenyl)acetamide; Pseudomonas fluorescens [Darvesh 2006]
- substrate specificity, overview. PamH is highly active on aromatic and short-chain aliphatic amides, e.g. benzamide and propionamide, moderately active on amino acid amides, and possesses weak urease activity. Of the anilides examined, only propanil is a good substrate for PamH. PamH is also able to catalyze the acyl transfer reaction to hydroxylamine for both amide and anilide substrates, including acetamide, propanil, and 4-nitroacetanilide, it shows the highest reaction rate with isobutyramide; Paracoccus sp. M1-1 [Shen 2012]
- substrate specificity, overview. The recombinant enzyme displays an unusually wide substrate spectrum. It is moderately active on short-chain aliphatic amides and weakly active hydrolyzing aromatic and heterocyclic amides. Recombinant His6-tagged enzyme Azl13 also catalyzes acyl transfer to hydroxylamine from acetamide or the herbicide propanil. The enzyme also shows amidase, EC 3.5.1.4, and hydroxylamine acyl transferase activity, EC 2.3.1.56. No activity with benzonitrile. phenylacetonitrile, Flutolanil, L-glutamine, and L-asparagine; Streptomyces sp., Streptomyces sp. 211726 [Ma 2014]
- surface hydrolysis of polyamide 6; Nocardia farcinica [Heumann 2009]
- the PamH enzyme exhibits amidase activity, aryl acylamidase activity (EC 3.5.1.13), and acyl transferase activity. It shows excellent activity toward the majority of the aromatic and aliphatic amides, such as acetamide, propionamide, phenylacetamide, and benzamide. The aromatic amides, with substitutions of one or two carbons in the ring by a nitrogen, have a negative influence on amidase activity, leading to low specific activity values for pyrazinamide and nicotinamide. No activity is detectable on long-chain aliphatic amide hexanoamides. Amino acid amides are also hydrolyzed by the enzyme. The enzyme possesses urease activity, but N-methyl substituted is not hydrolyzed by the enzyme. The amidase shows low activity on asparagines (9%), L-glutamine (17%), and D-glutamine (13%) corresponding to benzamide (100%). The anilide substrate range of the enzyme is very narrow and cannot hydrolyze butachlor, acetochlor, 4-nitroacetanilide, p-chloroacetanilide, or other structurally analogous compounds; Paracoccus sp. M1-1 [Shen 2012]
- 2',3'-dichloropropionanilide + H2O -> 2,3-dichloroaniline + propionate (14% of the activity with 3',4'-dichloropropionanilide); Taraxacum officinale [Hoagland 1975]
- 2',4'-dichloropropionanilide + H2O -> 2,4-dichloroaniline + propionate (49% of the activity with 3',4'-dichloropropionanilide); Taraxacum officinale [Hoagland 1975]
- 2',6'-dimethylacetanilide + H2O -> ?; Streptomyces sp., Streptomyces sp. 211726 [Ma 2014]
- 2'-chloropropionanilide + H2O -> 2-chloroaniline + propionate (37% of the activity with 3',4'-dichloropropionanilide); Taraxacum officinale [Hoagland 1975]
- 2,5-dimethylfuran-3-carboxanilide + H2O -> ?; Lysinibacillus sphaericus [Engelhardt 1973]
- 2-nitroacetanilide + H2O -> 2-nitroaniline + acetate; Gallus gallus, Daboia russelii, Naja oxiana, Echis carinatus, Bungarus, Homo sapiens [Boopathy 2004, Rajesh 2009a, Rajesh 2009b, Chinnadurai 2018]
- 2-nitroacetanilide + H2O -> 2-nitroaniline + acetate (acetylcholinesterase exhibits two different activities: esterase and aryl acylamidase); Homo sapiens [Chinnadurai 2015]
- 2-nitroacetanilide + H2O -> 2-nitroaniline + acetate (the reaction in human erythrocytes and plasma is performed by the butyrylcholinesterase, EC 3.1.1.8, which is inactive with butyrylthiocholine, also fatty acid free human albumin has aryl acylacylamidase activity, which accounts for 10% of total human enzyme activity); Homo sapiens [Manoharan 2006]
- 2-nitrotrifluoroacetanilide + H2O -> 2-nitroaniline + trifluoroacetic acid (acetylcholinesterase exhibits two different activities: esterase and aryl acylamidase); Homo sapiens [Chinnadurai 2015]
- 3',4'-dichloro-2-methacrylanilide + H2O -> 3,4-dichloroaniline + 2-methyl-2-propenoate (8% of the activity with 3',4'-dichloropropionanilide); Taraxacum officinale [Hoagland 1975]
- 3',4'-dichloroacetanilide + H2O -> 3,4-dichloroaniline + acetate (49% of the activity with 3',4'-dichloropropionanilide); Taraxacum officinale [Hoagland 1975]
- 3',4'-dichlorobutyranilide + H2O -> 3,4-dichloroaniline + butyrate (37% of the activity with 3',4'-dichloropropionanilide); Taraxacum officinale [Hoagland 1975]
- 3',4'-dichloropropionanilide + H2O -> 3,4-dichloroaniline + propionate; Taraxacum officinale, Oryza sativa, Oryza rufipogon, Oryza longistaminata, Oryza glaberrima, Oryza barthii, Oryza australiensis, Oryza eichingeri, Oryza officinalis, Oryza collina, Oryza punctata, Oryza malabarensis, Oryza minuta, Oryza alta, Oryza latifolia, Oryza grandiglumis, Oryza meyeriana var. granulata, Oryza ridleyi, Oryza longiglumis, Oryza coarctata, Pseudomonas sp., Pseudomonas sp. RA2 [Hoagland 1975, Jun 1990, Hoagland 1995]
- 3',4'-dichloropropionanilide + H2O -> 3,4-dichloroaniline + propionate (i.e. propanil); Oryza sativa, Paracoccus sp. M1-1, Streptomyces sp., Streptomyces sp. 211726 [Gaynor 1983, Shen 2012, Ma 2014]
- 3',4'-dichlorovaleranilide + H2O -> 3,4-dichloroaniline + pentanoate (12% of the activity with 3',4'-dichloropropionanilide); Taraxacum officinale [Hoagland 1975]
- 3'-chloropropionanilide + H2O -> 3-chloroaniline + propionate (51% of the activity with 3',4'-dichloropropionanilide); Taraxacum officinale [Hoagland 1975]
- 3-(3,4-dichlorophenyl)-1-methoxy-1-methylurea + H2O -> 3,4-dichloroaniline + ? (i.e. linuron); Lysinibacillus sphaericus [Engelhardt 1973]
- 3-(acetamido)N,N,N-trimethylanilinium + H2O -> 3-amino-N,N,N-trimethylanilinium + acetic acid; Homo sapiens [Masson 2008]
- 4'-chloropropionanilide + H2O -> 4-chloroaniline + propionate (54% of the activity with 3',4'-dichloropropionanilide); Taraxacum officinale [Hoagland 1975]
- 4-acetamidophenol + H2O <=> acetate + 4-aminophenol (i.e. Tylenol. The enzyme contains a revealed a conserved amidase signature region with a canonical catalytic triad); bacterium CSBL00001 [Ko 2010]
- 4-acetylaminobenzaldehyde thiosemicarbazone + H2O -> 4-aminobenzaldehyde thiosemicarbazone + acetic acid (i.e. thiacetazone); Rattus norvegicus [Khanna 1991]
- 4-nitroacetanilide + H2O -> 4-nitroaniline + acetate; Nocardia farcinica, Nocardia farcinica IFM 10152 [Acero 2012]
- 4-nitrophenyl acetate + H2O -> ?; Pseudomonas fluorescens [Stein 2002]
- acetamide + H2O -> acetic acid + NH3; Nocardia farcinica [Heumann 2009]
- acetaminophen + H2O -> 4-aminophenol + acetate (i.e. paracetamol); Rhodococcus erythropolis [Vaughan 1990]
- acetanilide + H2O -> acetate + aniline; Pseudomonas sp., Pseudomonas sp. RA2 [Hoagland 1995]
- adipic acid bishexylamide + H2O -> adipic acid + dihexylamine; Nocardia farcinica [Heumann 2009]
- Ala-NH2 + H2O -> Ala + NH3; Aspergillus oryzae [Nakadai 1978]
- Asp-p-nitroanilide + H2O -> Asp + p-nitroaniline; Aspergillus oryzae [Nakadai 1978]
- asparagine + H2O -> aspartic acid + NH3; Nocardia farcinica [Heumann 2009]
- benzamide + H2O -> benzoate + NH3; Paracoccus sp. M1-1 [Shen 2012]
- benzamide + H2O -> benzoic acid + NH3; Nocardia farcinica [Heumann 2009]
- butyramide + H2O -> butanoic acid + NH3; Nocardia farcinica [Heumann 2009]
- Gly-2-naphthylamide + H2O -> Gly 2-naphthylamine; Aspergillus oryzae, Glycine max [Nakadai 1978, Hoagland 1974]
- Gly-p-nitroanilide + H2O -> Gly + p-nitroaniline; Glycine max [Hoagland 1974]
- Gly-Phe-NH2 + H2O -> Gly-Phe + NH3; Aspergillus oryzae [Nakadai 1978]
- Gly-Pro-Leu-p-nitroanilide + H2O -> Gly-Pro-Leu + p-nitroaniline; Aspergillus oryzae [Nakadai 1978]
- hexanoamide + ? -> hexanoic acid + NH3; Nocardia farcinica [Heumann 2009]
- hydroxyacetanilide + H2O -> hydroxyaniline + acetate; Pseudomonas fluorescens [Hammond 1983]
- L-Ala beta-naphthylamide + H2O -> Ala + beta-naphthylamine; Glycine max [Hoagland 1974]
- L-Ala-4-nitroanilide + H2O -> Ala + p-nitroaniline; Lysinibacillus sphaericus [Engelhardt 1973]
- L-Arg beta-naphthylamide + H2O -> Arg + beta-naphthylamine; Glycine max [Hoagland 1974]
- L-Glu-beta-naphthylamide + H2O -> Glu + beta-naphthylamine; Aspergillus oryzae [Nakadai 1978]
- L-Leu beta-naphthylamide + H2O -> Leu + beta-naphthylamine; Glycine max [Hoagland 1974]
- L-Leu p-nitroanilide + H2O -> Leu + p-nitroaniline; Aspergillus oryzae, Glycine max, Lysinibacillus sphaericus [Nakadai 1978, Hoagland 1974, Engelhardt 1973]
- L-Leu-beta-naphthylamide + H2O -> Leu + beta-naphthylamine; Aspergillus oryzae [Nakadai 1978]
- L-Leu-L-Ala + H2O -> Leu + Ala; Glycine max [Hoagland 1974]
- L-Leu-L-Phe + H2O -> Leu + Phe; Glycine max [Hoagland 1974]
- L-Leu-L-Tyr + H2O -> Leu + Tyr; Glycine max [Hoagland 1974]
- L-Leu-L-Val + H2O -> Leu + Val; Glycine max [Hoagland 1974]
- L-Lys beta-naphthylamide + H2O -> Lys + beta-naphthylamine; Glycine max [Hoagland 1974]
- L-Met beta-naphthylamide + H2O -> Met + beta-naphthylamine; Glycine max [Hoagland 1974]
- Leu-Gly-NH2 + H2O -> Leu-Gly + NH3; Aspergillus oryzae [Nakadai 1978]
- Leu-NH2 + H2O -> Leu + NH3; Aspergillus oryzae [Nakadai 1978]
- mandelamine + H2O -> mandelic acid + NH3; Nocardia farcinica [Heumann 2009]
- methacrylamide + H2O -> methacrylic acid + NH3; Nocardia farcinica [Heumann 2009]
- N-(2,4-dinitrophenyl)acetamide + H2O -> N-(2,4-dinitrophenyl)aniline + acetate; Pseudomonas fluorescens [Darvesh 2006]
- N-(2-nitrophenyl)-trifluoroacetamide + H2O -> 2-nitroaniline + trifluoroacetic acid; Homo sapiens, Bos taurus [Montenegro 2008a, Montenegro 2009]
- N-(2-nitrophenyl)acetamide + H2O -> N-(2-nitrophenyl)aniline + acetate; Homo sapiens, Pseudomonas fluorescens [Darvesh 2006]
- N-(2-nitrophenyl)benzamide + H2O -> N-(2-nitrophenyl)aniline + benzoic acid (no activity with acetylcholinesterase); Homo sapiens [Darvesh 2006]
- N-(2-nitrophenyl)butanamide + H2O -> N-(2-nitrophenyl)aniline + butyrate; Pseudomonas fluorescens [Darvesh 2006]
- N-(2-nitrophenyl)butanamide + H2O -> N-(2-nitrophenyl)aniline + butyrate (no activity with acetylcholinesterase); Homo sapiens [Darvesh 2006]
- N-(2-nitrophenyl)heptanamide + H2O -> N-(2-nitrophenyl)aniline + heptanoate; Homo sapiens [Darvesh 2006]
- N-(2-nitrophenyl)hexanacetamide + H2O -> N-(2-nitrophenyl)aniline + hexanoate; Pseudomonas fluorescens [Darvesh 2006]
- N-(2-nitrophenyl)hexanacetamide + H2O -> N-(2-nitrophenyl)aniline + hexanoate (no activity with acetylcholinesterase); Homo sapiens [Darvesh 2006]
- N-(2-nitrophenyl)octanamide + H2O -> N-(2-nitrophenyl)aniline + octanoate; Homo sapiens [Darvesh 2006]
- N-(2-nitrophenyl)pentanacetamide + H2O -> N-(2-nitrophenyl)aniline + pentanoate; Homo sapiens, Pseudomonas fluorescens [Darvesh 2006]
- N-(2-nitrophenyl)phenylacetamide + H2O -> N-(2-nitrophenyl)aniline + phenylacetate; Homo sapiens [Darvesh 2006]
- N-(2-nitrophenyl)propanamide + H2O -> N-(2-nitrophenyl)aniline + propionate; Homo sapiens, Pseudomonas fluorescens [Darvesh 2006]
- N-(2-nitrophenyl)trifluoroacetamide + H2O -> N-(2-nitrophenyl)aniline + trifluoroacetate; Pseudomonas fluorescens [Darvesh 2006]
- N-(2-nitrophenyl)trifluoroacetamide + H2O -> N-(2-nitrophenyl)aniline + trifluoroacetate (best substrate of acetylcholinesterase and butyrylcholinesterase); Homo sapiens [Darvesh 2006]
- N-(3,4-dichlorophenyl) propanamide + H2O -> 3,4-dichloroaniline + propanoic acid (i.e. propanil); Paracoccus sp. M1-1 [Shen 2012]
- N-(3,4-dichlorophenyl)propanamide + H2O -> 3,4-dichloraniline + propanoate (no activity with butachlor, acetochlor, 4-nitroacetanilide, p-chloracetanilide); Paracoccus sp. M1-1 [Shen 2012]
- N-(3-methoxy-2-nitrophenyl)acetamide + H2O -> N-(3-methoxy-2-nitrophenyl)aniline + acetate; Pseudomonas fluorescens [Darvesh 2006]
- N-(3-methoxy-2-nitrophenyl)acetamide + H2O -> N-(3-methoxy-2-nitrophenyl)aniline + acetate (no activity with acetylcholinesterase); Homo sapiens [Darvesh 2006]
- N-(3-nitrophenyl)acetamide + H2O -> N-(3-nitrophenyl)aniline + acetate; Pseudomonas fluorescens [Darvesh 2006]
- N-(4-nitrophenyl)acetamide + H2O -> N-(4-nitrophenyl)aniline + acetate; Pseudomonas fluorescens [Darvesh 2006]
- N-(5-methoxy-2-nitrophenyl)acetamide + H2O -> N-(5-methoxy-2-nitrophenyl)aniline + acetate; Homo sapiens, Pseudomonas fluorescens [Darvesh 2006]
- N-(o-nitrophenyl)trifluoroacetamide + ? -> 2-nitroaniline + trifluoracetic acid (aryl acylamidase activity of fatty acid-free human serum albumin); Homo sapiens [Li 2008]
- N-phenylacetamide + H2O -> N-phenylaniline + acetate; Pseudomonas fluorescens [Darvesh 2006]
- Nalpha-benzoyl-DL-Arg beta-naphthylamide + H2O -> Nalpha-benzoyl-DL-Arg + beta-naphthylamine; Glycine max [Hoagland 1974]
- nicotinamide + H2O -> nicotinic acid + NH3; Nocardia farcinica [Heumann 2009]
- o-nitroacetanilide + H2O -> 2-nitroaniline + acetate; Ovis aries, Electrophorus electricus, Oryza sativa, Homo sapiens, Platyrrhini, Rattus norvegicus [Majumdar 1984, Gaynor 1983, George 1981, Oommen 1979, Hsu 1977, Fujimoto 1976, Checler 1994, Jayanthi 1992, Montenegro 2008a, Boopathy 2007]
- o-nitroacetanilide + H2O -> 2-nitroaniline + acetate (i.e. 2-nitroacetanilide); Pseudomonas sp., Pseudomonas sp. RA2 [Hoagland 1995]
- o-nitroacetanilide + H2O -> 2-nitroaniline + acetic acid; Homo sapiens, Bos taurus [Masson 2008, Montenegro 2009]
- o-nitroacetanilide + H2O -> o-nitroaniline + acetate; Homo sapiens [Montenegro 2008b]
- o-nitrotrifluoroacetanilide + H2O -> o-nitroaniline + trifluoroacetic acid (reaction is performed by human serum albumin, substrate is more reactive than o-nitroacetanilide); Homo sapiens [Masson 2007]
- p-acetotoluidide + H2O -> ?; Streptomyces sp., Streptomyces sp. 211726 [Ma 2014]
- p-nitroacetanilide + H2O -> 4-nitroaniline + acetate; Pseudomonas fluorescens [Hammond 1983]
- p-nitroacetanilide + H2O -> 4-nitroaniline + acetate (i.e. 4-nitroacetanilide); Delftia acidovorans, Rhodococcus erythropolis [Heymann 1978, Vaughan 1990]
- p-nitroacetanilide + H2O -> 4-nitroaniline + acetic acid; Nocardia farcinica [Heumann 2009]
- p-nitroacetanilide + H2O -> p-nitroaniline + acetate (enzymatic activity measured by absorbance spectroscopy at 382 nm); Pseudomonas fluorescens [Peterson 2007]
- p-nitroacetanilide + H2O <=> p-nitroaniline + acetate (studies on the mechanism of the reaction); Pseudomonas fluorescens [Stein 2002]
- p-nitrophenyl acetate + H2O <=> p-nitrophenol + acetate; Pseudomonas fluorescens [Stein 2002]
- Phe-NH2 + H2O -> Phe + NH3; Aspergillus oryzae [Nakadai 1978]
- phenacetin + H2O <=> acetate + 4-ethoxyaniline (i.e. N-(4-ethoxyphenyl)acetamide); bacterium CSBL00001 [Ko 2010]
- Pro-NH2 + H2O -> Pro + NH3; Aspergillus oryzae [Nakadai 1978]
- propanamide + H2O -> propanoic acid + NH3; Paracoccus sp. M1-1 [Shen 2012]
- propionamide + H2O -> propanoic acid + NH3; Nocardia farcinica [Heumann 2009]
- stearamide + H2O -> stearic acid + NH3; Nocardia farcinica [Heumann 2009]
- Val-beta-naphthylamide + H2O -> Val + beta-naphthylamine; Aspergillus oryzae [Nakadai 1978]

References:
[Boopathy 1985] Boopathy, R.; Balasubramanian, A.S. Chemical modification of the bifunctional human serum pseudocholinesterase. Effect on the pseudocholinesterase and aryl acylamidase activities (1985), Eur. J. Biochem., 151, 351-360.
[Majumdar 1984] Majumdar, R.; Balasubramanian, A.S. Chemical modification of acetylcholinesterase from eel and basal ganglia: effect on the acetylcholinesterase and aryl acylamidase activities (1984), Biochemistry, 23, 4088-4093.
[Villarreal 1994] Villarreal, D.T.; Turco, R.F.; Konopka, A. A structure-activity study with aryl acylamidases (1994), Appl. Environ. Microbiol., 60, 3939-3944.
[Gaynor 1983] Gaynor, J.J.; Still, C.C. Subcellular localization of rice leaf aryl acylamidase activity (1983), Plant Physiol., 72, 80-85.
[Hammond 1983] Hammond, P.M.; Price, C.P.; Scawen, M.C. Purification and properties of aryl acylamidase from Pseudomonas fluorescens ATCC 39004 (1983), Eur. J. Biochem., 132, 651-655.
[Hsu 1982a] Hsu, L.L. Brain aryl acylamidase (1982), Int. J. Biochem., 14, 1037-1042.
[Hsu 1982b] Hsu, L.L.; Halaris, A.E.; Freedman, D.X. Rat brain aryl acylamidase: further characterization of multiple forms (1982), Int. J. Biochem., 14, 581-584.
[Majumdar 1982] Majumdar, R.; Balasubramanian, A.S. Essential and non-essential phosphatidylinositol residues in acetylcholinesterase and arylacylamidase of sheep basal ganglia (1982), FEBS Lett., 146, 335-338.
[George 1981] George, S.T.; Balasubramanian, A.S. The aryl acylamidases and their relationship to cholinesterases in human serum, erythrocyte and liver (1981), Eur. J. Biochem., 121, 177-186.
[George 1980] George, S.T.; Balasubramanian, A.S. The identity of the serotonin-sensitive aryl acylamidase with acetylcholinesterase from human erythrocytes, sheep basal ganglia and electric eel (1980), Eur. J. Biochem., 111, 511-524.
[Oommen 1979] Oommen, A.; Balasubramanian, A.S. The association of the serotonin-sensitive aryl acylamidase with acetylcholinesterase in the monkey brain (1979), Eur. J. Biochem., 94, 135-143.
[Nakadai 1978] Nakadai, T.; Nasuno, S. Properties of arylamidase from Aspergillus oryzae (1978), Agric. Biol. Chem., 42, 1291-1292.
[Heymann 1978] Heymann, E.; Rix, H. The active site of an inducible arylacylamidase from Pseudomonas acidovorans (1978), Int. J. Pept. Protein Res., 11, 59-64.
[Hsu 1977] Hsu, L.L.; Paul, S.M.; Halaris, A.E.; Freedman, D.X. Rat brain aryl acylamidase: multiple forms and inhibition effects of LSD, serotonin and related compounds (1977), Life Sci., 20, 857-866.
[Fujimoto 1976] Fujimoto, D. Serotonin-sensitive aryl acylamidase activity of acetylcholinesterase (1976), FEBS Lett., 71, 121-123.
[Paul 1976] Paul, S.M.; Halaris, A.E. Rat brain de-acetylating activity: stereospecific inhibition by LSD and serotonin-related compounds (1976), Biochem. Biophys. Res. Commun., 70, 207-211.
[Hoagland 1975] Hoagland, R.E. Hydrolysis of 3',4'-dichloropropionanilide by an aryl acylamidase from Taraxacum officinale (1975), Phytochemistry, 14, 383-386.
[Hoagland 1974] Hoagland, R.E.; Graf, G. The purification and properties of an amidohydrolase from soybean (1974), Can. J. Biochem., 52, 903-910.
[Fujimoto 1974] Fujimoto, D. Serotonin-sensitive aryl acylamidase in rat brain (1974), Biochem. Biophys. Res. Commun., 61, 72-74.
[Engelhardt 1973] Engelhardt, G.; Wallnoefer, P.R. Purification and properties of an aryl acylamidase of Bacillus sphaericus, catalyzing the hydrolysis of various phenylamide herbicides and fungicides (1973), Appl. Microbiol., 26, 709-718.
[Khanna 1991] Khanna, P.; Kaur, S.; Sanwal, G.G.; Ali, B. Characteristics of a cytosolic arylacylamidase metabolizing thiacetazone (1991), J. Pharmacol. Exp. Ther., 262, 1225-1231.
[Jun 1990] Jun, C.J.; Matsunaka, S. The propanil hydrolyzing enzyme aryl acylamidase in the wild rices of genus Oryza (1990), Pestic. Biochem. Physiol., 38, 26-33.
[Hoagland 1995] Hoagland, R.E.; Zablotowicz, R.M. Rhizobacteria with exceptionally high aryl acylamidase activity (1995), Pestic. Biochem. Physiol., 52, 190-200.
[Weitnauer 1998] Weitnauer, E.; Robitzki, A.; Layer, P.G. Aryl acylamidase activity exhibited by butyrylcholinesterase is higher in chick than in horse, but much lower than in fetal calf serum (1998), Neurosci. Lett., 254, 153-156.
[Fukuda 1997] Fukuda, K.; Matsumoto, T.; Hagiwara, K.; Fujimoto, Z.; Mizuno, H. Crystallization and preliminary X-ray diffraction studies of turnip aryl acylamidase: a key enzyme in plant herbicide detoxification (1997), Acta Crystallogr. Sect. D, 53, 342-344.
[Costagli 1998] Costagli, C.; Galli, A. Inhibition of cholinesterase-associated aryl acylamidase activity by anticholinesterase agents: focus on drugs potentially effective in Alzheimer's disease (1998), Biochem. Pharmacol., 55, 1733-1737.
[Vaughan 1990] Vaughan, P.A.; Hall, G.F.; Best, D.J. Aryl acylamidase from Rhodococcus erythropolis NCIB 12273 (1990), Appl. Microbiol. Biotechnol., 34, 42-46.
[Checler 1994] Checler, F.; Grassi, J.; Vincent, J.P. Cholinesterases display genuine arylamidase activity but are totally devoid of intrinsic peptidase activities (1994), J. Neurochem., 62, 756-763.
[Jayanthi 1992] Jayanthi, L.D.; Balasubramanian, N.; Balasubramanian, A.S. Cholinesterases exhibiting aryl acylamidase activity in human amniotic fluid (1992), Clin. Chim. Acta, 205, 157-166.
[Stein 2002] Stein, R.L. Enzymatic hydrolysis of p-nitroacetanilide: mechanistic studies of the aryl acylamidase from Pseudomonas fluorescens (2002), Biochemistry, 41, 991-1000.
[Manoharan 2006] Manoharan, I.; Boopathy, R. Diisopropylfluorophosphate-sensitive aryl acylamidase activity of fatty acid free human serum albumin (2006), Arch. Biochem. Biophys., 452, 186-188.
[Darvesh 2006] Darvesh, S.; McDonald, R.S.; Darvesh, K.V.; Mataija, D.; Mothana, S.; Cook, H.; Carneiro, K.M.; Richard, N.; Walsh, R.; Martin, E. On the active site for hydrolysis of aryl amides and choline esters by human cholinesterases (2006), Bioorg. Med. Chem., 14, 4586-4599.
[Allebrandt 2005] Allebrandt, K.V.; Rajesh, V.; Layer, P.G. Expression of acetylcholinesterase (AChE) and aryl acylamidase (AAA) during early zebrafish embryogenesis (2005), Chem. Biol. Interact., 157-158, 353-355.
[Boopathy 2004] Boopathy, R.; Layer, P.G. Aryl acylamidase activity on acetylcholinesterase is high during early chicken brain development (2004), Protein J., 23, 325-333.
[Peterson 2007] Peterson, M.E.; Daniel, R.M.; Danson, M.J.; Eisenthal, R. The dependence of enzyme activity on temperature: determination and validation of parameters. [Erratum to document cited in CA146:333035] (2007), Biochem. J., 403, 615.
[Montenegro 2008a] Montenegro, M.F.; Moral-Naranjo, M.T.; de la Cadena, M.P.; Campoy, F.J.; Munoz-Delgado, E.; Vidal, C.J. Human butyrylcholinesterase components differ in aryl acylamidase activity (2008), Biol. Chem., 389, 425-432.
[Montenegro 2008b] Montenegro, M.F.; Moral-Naranjo, M.T.; Paez de la Cadena, M.; Campoy, F.J.; Munoz-Delgado, E.; Vidal, C.J. The level of aryl acylamidase activity displayed by human butyrylcholinesterase depends on its molecular distribution (2008), Chem. Biol. Interact., 175, 336-339.
[Boopathy 2007] Boopathy, R.; Rajesh, R.V.; Darvesh, S.; Layer, P.G. Human serum cholinesterase from liver pathological samples exhibit highly elevated aryl acylamidase activity (2007), Clin. Chim. Acta, 380, 151-156.
[Masson 2007] Masson, P.; Froment, M.T.; Darvesh, S.; Schopfer, L.M.; Lockridge, O. Aryl acylamidase activity of human serum albumin with o-nitrotrifluoroacetanilide as the substrate (2007), J. Enzyme Inhib. Med. Chem., 22, 463-469.
[Heumann 2009] Heumann, S.; Eberl, A.; Fischer-Colbrie, G.; Pobeheim, H.; Kaufmann, F.; Ribitsch, D.; Cavaco-Paulo, A.; Guebitz, G.M. A novel aryl acylamidase from Nocardia farcinica hydrolyses polyamide (2009), Biotechnol. Bioeng., 102, 1003-1011.
[Li 2008] Li, B.; Nachon, F.; Froment, M.T.; Verdier, L.; Debouzy, J.C.; Brasme, B.; Gillon, E.; Schopfer, L.M.; Lockridge, O.; Masson, P. Binding and hydrolysis of soman by human serum albumin (2008), Chem. Res. Toxicol., 21, 421-431.
[Masson 2008] Masson, P.; Froment, M.T.; Gillon, E.; Nachon, F.; Lockridge, O.; Schopfer, L.M. Kinetic analysis of effector modulation of butyrylcholinesterase-catalysed hydrolysis of acetanilides and homologous esters (2008), FEBS J., 275, 2617-2631.
[Montenegro 2009] Montenegro, M.F.; Moral-Naranjo, M.T.; Munoz-Delgado, E.; Campoy, F.J.; Vidal, C.J. Hydrolysis of acetylthiocoline, o-nitroacetanilide and o-nitrotrifluoroacetanilide by fetal bovine serum acetylcholinesterase (2009), FEBS J., 276, 2074-2083.
[Rajesh 2009a] Rajesh, R.V.; Chitra, L.; Layer, P.G.; Boopathy, R. The aryl acylamidase activity is much more sensitive to Alzheimer drugs than the esterase activity of acetylcholinesterase in chicken embryonic brain (2009), Biochimie, 91, 1087-1094.
[Rajesh 2009b] Rajesh, R.V.; Layer, P.G.; Boopathy, R. High aryl acylamidase activity associated with cobra venom acetylcholinesterase: biological significance (2009), Biochimie, 91, 1450-1456.
[Ko 2010] Ko, H.J.; Lee, E.W.; Bang, W.G.; Lee, C.K.; Kim, K.H.; Choi, I.G. Molecular characterization of a novel bacterial aryl acylamidase belonging to the amidase signature enzyme family (2010), Mol. Cells, 29, 485-492.
[Shen 2012] Shen, W.; Chen, H.; Jia, K.; Ni, J.; Yan, X.; Li, S. Cloning and characterization of a novel amidase from Paracoccus sp. M-1, showing aryl acylamidase and acyl transferase activities (2012), Appl. Microbiol. Biotechnol., 94, 1007-1018.
[Acero 2012] Acero, E.; Ribitsch, D.; Rodriguez, R.; Dellacher, A.; Zitzenbacher, S.; Marold, A.; Greimel, K.; Schroeder, M.; Kandelbauer, A.; Heumann, S.; Nyanhongo, G.; Schwab, H.; Guebitz, G. Two-step enzymatic functionalisation of polyamide with phenolics (2012), J. Mol. Catal. B, 79, 54-60.
[Ma 2014] Ma, Y.; Xu, W.; Zhang, J.; Zhang, S.; Hong, K.; Deng, Z.; Sun, Y. Nitrilase superfamily aryl acylamidase from the halotolerant mangrove Streptomyces sp. 211726 (2014), Appl. Microbiol. Biotechnol., 98, 8583-8590.
[Chinnadurai 2015] Chinnadurai, R.K.; Saravanaraman, P.; Boopathy, R. Understanding the molecular mechanism of aryl acylamidase activity of acetylcholinesterase - An in silico study (2015), Arch. Biochem. Biophys., 580, 1-13 .
[Chinnadurai 2018] Chinnadurai, R.K.; Saravanaraman, P.; Boopathy, R. The significance of aryl acylamidase activity of acetylcholinesterase in osteoblast differentiation and mineralization (2018), Mol. Cell. Biochem., 440, 199-208 .